# PKM
Type: protein
Organism: Homo sapiens
Identifier: P14618
Protein name: Pyruvate kinase PKM

Targets:
PKM up-regulates the activity of HIF-1 complex (complex) by binding. PMID 21620138
PKM up-regulates the quantity of pyruvate (small molecule) by chemical modification. PMID 15996096
PKM down-regulates the quantity of phosphonatoenolpyruvate (small molecule) by chemical modification. PMID 15996096
PKM up-regulates the activity of RBBP8 by phosphorylation at Thr126. PMID 30297868
PKM up-regulates STAT3 by phosphorylation at Tyr705. PMID 22306293
PKM up-regulates the activity of STAT3 by phosphorylation at Tyr705. PMID 22306293